HER2 signaling pathway
Trastuzumab: Updated Mechanisms of Action and Resistance in Breast Cancer. Thuy Vu, et al. Front Oncol. 2012;2:62. PMC3376449, F1

HER2 signaling pathway. Receptor homodimerization or heterodimerization is the prerequisite step for HER2 activation. Its activation then triggers a broad spectrum of downstream cascades to promote numerous effects, including cell growth, proliferation, and survival. PI3K/Akt is one of the most well studied pathways activated by HER2. Activated PI3K/Akt also triggers mTOR, a master positive regulator of cell metabolism. In addition, HER2 activation can activate Ras/Raf and MEK pathways, which favors cancer cells’ growth and migration.

Text mining of the figure suggests these Homo sapiens genes: CR1, CR2, STAT3, SRC, PTEN, MTOR
